Text mining of the figure suggests these Homo sapiens genes: HK1, GOT1, ME1, LDHA, GLUD1, GLS
Text mining of the figure suggests these Mus musculus genes: Hk1, Got1, Me1, Ldha, Glud1, Gls

Caption: The active oncogenic KRAS mutant triggers glycolysis for energy generation and building block biosynthesis and shunting into the nonoxidative arm of the pentose phosphate pathway for nucleic acid biosynthesis and the hexosamine biosynthesis pathway for UDP-N-acetylglucosamine biosynthesis through upregulation of key enzymes in glycolysis. In addition, micropinocytosis and autophagy ensure that mutant KRAS cancer cells obtain energy and biosynthetic building blocks from the microenvironment. GLUT1 glucose transporter 1, HK1/2 hexokinases 1 and 2, PFK1 phosphofructokinase 1, LDHA lactate dehydrogenase A, ASCT2, also known as solute carrier family 1, member 5 (SLC1A5); SN2, also known as solute carrier family 38, member 5 (SLC38A5); MCT monocarboxylic transporters, GOT aspartate transaminase, GLUD1 glutamate dehydrogenase 1, GLS1 glutaminase 1, G6P glucose 6-phosphate, F6P fructose 6-phosphate, FBP fructose 1,6-phosphate, DHAP dihydroxyacetone phosphate, G3P glyceraldehyde 3-phosphate, 3PG 3-phosphoglycerate, αKG α-ketoglutarate, Asp aspartate, OAA oxaloacetate, TCA cycle tricarboxylic acid cycle. The graph was created with BioRender.com.
Paper: Interplays of glucose metabolism and KRAS mutation in pancreatic ductal adenocarcinoma. Yu-Huei Liu, et al. Cell Death Dis. 2022 Sep;13(9):817. PMC9508091, F1
Pathway figure: Mutant KRAS mediated metabolic alterations
